Organism: Homo sapiens

Complexes listed under this subunit:
1. MKS transition zone complex: TCTN1, TMEM67, TCTN3, TMEM107, TMEM17, AHI1, TCTN2, TMEM237, B9D2, TMEM231, MKS1, TMEM216, CC2D2A, [this subunit] [ComplexPortal; PMID 28401750, 14755292, 22179047, 32726168]

Subunit: B9D1